Organism: Methanosarcina mazei (strain ATCC BAA-159 / DSM 3647 / Goe1 / Go1 / JCM 11833 / OCM 88) (Methanosarcina frisia)

Member: GTP-dependent dephospho-CoA kinase, gene MM_0598, UniProt Q8PZ96, EC 2.7.1.237
  3'-dephospho-CoA + GTP = GDP + CoA + H(+) [RHEA:61156]
  Function: Catalyzes the GTP-dependent phosphorylation of the 3'-hydroxyl group of dephosphocoenzyme A to form coenzyme A (CoA).
  Evidence for the pathway: by sequence model
Member: 4-phosphopantoate--beta-alanine ligase, gene MM_2281, UniProt Q8PUQ1, EC 6.3.2.36
  (R)-4-phosphopantoate + beta-alanine + ATP = (R)-4'-phosphopantothenate + AMP + diphosphate + H(+) [RHEA:27930]
  Evidence for the pathway: by sequence model
Member: Phosphopantetheine adenylyltransferase, gene coaD (MM_0458), UniProt Q8PZN4, EC 2.7.7.3
  (R)-4'-phosphopantetheine + ATP + H(+) = 3'-dephospho-CoA + diphosphate [RHEA:19801]
  Location: Cytoplasm
  Evidence for the pathway: by sequence model
Member: Probable L-tyrosine/L-aspartate decarboxylase, gene mfnA (MM_1317), UniProt Q8PXA5, EC 4.1.1.11, 4.1.1.25
  L-tyrosine + H(+) = tyramine + CO2 [RHEA:14345]
  L-aspartate + H(+) = beta-alanine + CO2 [RHEA:19497]
  Cofactors: pyridoxal 5'-phosphate
  Function: Catalyzes the decarboxylation of L-tyrosine to produce tyramine for methanofuran biosynthesis. Can also catalyze the decarboxylation of L-aspartate to produce beta-alanine for coenzyme A (CoA) biosynthesis.
  Evidence for the pathway: by sequence model

Pathway: coenzyme A biosynthesis (cofactor biosynthesis) in Methanosarcina mazei (strain ATCC BAA-159 / DSM 3647 / Goe1 / Go1 / JCM 11833 / OCM 88) (Methanosarcina frisia).
